Pathway figure: Of Mice and Men: Impacts of Calorie Restriction on Metabolomics of the Cerebellum
Paper: Of Mice and Men: Impacts of Calorie Restriction on Metabolomics of the Cerebellum. Libia Alejandra García-Flores, et al. J Gerontol A Biol Sci Med Sci. 2021 Apr;76(4):547-551. PMC8427710, F1

Caption: The main observations made in Green et al. (). The numbers are information according to literature, and the letters are the results based on our data. BMI = body mass index; FAA = food anticipatory activity; IGF-1 = insulin-like growth factor-1; TCA cycle = tricarboxylic acid cycle; TNF-α = tumor necrosis factor-α. (1) Calorie restriction remains the most robust intervention to extend life span and improve healthspan. (2) The cerebellum is most commonly associated with motor control and cognitive and sensory functions, although it has strong links with the hypothalamus and is more recently thought to play a role in nutritional regulation and adiposity. (3) Cerebellum plays a role in feeding behavior, and through the circadian clock, rhythms have been shown to be centrally involved in the coordination of food anticipatory activity. (4) Cerebellar metabolism is increased by stomach expansion through the vagus nerve. (5) The hypothalamus controls energy balance through, among other signals, adipokines (adiponectin, interleukin-6, and TNF-α, leptin) and insulin, which generally circulate in the blood proportionally to body fat content; however, insulin also spikes after meals. (A) Mice under restriction show high levels of FAA for 2 h prefeeding, and this behavior was inversely correlated with factors that regulate energy balance such as leptin, insulin, TNF-α, and IGF-1. (B) Data in Green et al. suggest an essential role for the cerebellum in physiological and behavioral responses to food intake. The relationship that exists between the cerebellum and nutritional regulation may be in part due to strong direct connections with the hypothalamus, which is a major area of the brain associated with hunger signaling. (C) Pathway enrichment indicated changes in the pathways of adenosine and guanine, which are precursors of DNA production, in addition to changes in pathways of metabolism of in aromatic amino acids, tyrosine, phenylalanine, and tryptophan, and the sulfur-containing amino acid methionine. (D) They also detected increases in the TCA cycle, electron donor, and dopamine and histamine pathways. (E) In particular, changes in l-histidine and homocarnosine correlated positively with the level of caloric restriction and food anticipatory activity and negatively with insulin and body temperature. (F) Several metabolic and pathway changes acted against changes seen in age-associated neurodegenerative disorders, including increases in the TCA cycle and reduced l-proline. (G) Carnitine metabolites contributed to discrimination between CR groups.
